EC 3.5.2.6: beta-lactamase (BRENDA) (part 18 of 44)
Reaction: A beta-lactam + H2O = a substituted beta-amino acid

Ki (continued):
- 0.35 mM for sodium phenyl [2-oxo-2-(pentafluorophenyl)ethyl]phosphonate (pH 7.5, 25°C); Enterobacter cloacae [Perumal 2008]
- 0.36 mM for (R)-3-(N-benzyloxycarbonylamino)-2-oxo-butylphosphate; Escherichia coli [Perumal 2006]
- 0.38 mM for sodium phenyl [2-oxo-2-(pentafluorophenyl)ethyl]phosphonate (pH 7.5, 25°C); Escherichia coli [Perumal 2008]
- 0.43 mM for N-[N'-(benzyloxycarbonyl)aminoacetyl]amino-methylphosphonate; Escherichia coli [Perumal 2006]
- 0.43 mM for sodium benzyl {2-[3-(2-chlorophenyl)-5-methyl-1,2-oxazol-4-yl]-2-oxoethyl}phosphonate (pH 7.5, 25°C); Escherichia coli [Perumal 2008]
- 0.438 mM for AAGHYY (pH 7.0); Escherichia coli [Huang 2003]
- 0.44 mM for sodium benzyl (2-hydroxy-2-phenylethyl)phosphonate (pH 7.5, 25°C); Escherichia coli [Perumal 2008]
- 0.468 mM for AAGHYY (pH 7.0); Enterobacter cloacae [Huang 2003]
- 0.47 mM for 4-(N-benzyloxycarbonyl)amino-3-oxobutylphosphonate; Escherichia coli [Perumal 2006]
- 0.475 mM for sodium phenyl [2-oxo-2-(pentafluorophenyl)ethyl]phosphonate (pH 7.5, 25°C); Escherichia coli [Perumal 2008]
- 0.505 mM for cefepime (37°C, pH 7.0); Shigella sonnei [Nagano 2009]
- 0.515 mM for N-phenylacetyl-DL-penicillamine (pH 7.0, 30°C, 1.0 M NaCl, 0.002 mM Zn2+); Bacillus cereus [Bounaga 2001]
- 0.585 mM for tazobactam (pH and temperature not specified in the publication); Acinetobacter sp. [Drawz 2010]
- 0.585 mM for tazobactam (pH and temperature not specified in the publication, OXA-1 beta-lactamase); plasmid RGN238 [Drawz 2010]
- 0.6 mM for 3-(N-benzyloxycarbonyl)amino-2-oxopropylphosphate; Escherichia coli [Perumal 2006]
- 0.6 mM for 4-(N-benzyloxycarbonyl)amino-3-oxobutylphosphonate; Escherichia coli [Perumal 2006]
- 0.64 mM for sodium benzyl (2-oxo-2-phenylethyl)phosphonate (pH 7.5, 25°C); Escherichia coli [Perumal 2008]
- 0.67 mM for sodium benzyl (2-oxo-2-phenylethyl)phosphonate (pH 7.5, 25°C); Enterobacter cloacae [Perumal 2008]
- 0.7 mM for phenyl 3-(N-benzyloxycarbonyl)amino-2-oxopropylphosphate; Enterobacter cloacae [Perumal 2006]
- 0.703 mM for Sulbactam (pH 7.4, 22°C, T237A mutant enzyme); plasmid pBC [Papp-Wallace 2010]
- 0.73 mM for 3-(N-benzyloxycarbonyl)amino-2-oxopropylphosphonate; Enterobacter cloacae [Perumal 2006]
- 0.74 mM for Sulbactam; Pseudomonas aeruginosa [Samuelsen 2008b]
- 0.815 mM for EDTA; Chryseobacterium indologenes [Perilli 2006]
- 0.92 mM for sodium phenyl [2-(biphenyl-4-yl)-2-oxoethyl]phosphonate (pH 7.5, 25°C); Escherichia coli [Perumal 2008]
- 0.93 mM for ethyl 3-(benzyloxycarbonyl)amino-2-oxo-1,1-difluoropropylphosphonate; Escherichia coli [Perumal 2006]
- 0.93 mM for N-[N'-(benzyloxycarbonyl)aminoacetyl]amino-methylphosphonate; Enterobacter cloacae [Perumal 2006]
- 0.94 mM for clavulanic acid; Pseudomonas aeruginosa [Samuelsen 2008b]
- 0.95 mM for ethyl 3-(benzyloxycarbonyl)amino-2-oxo-1,1-difluoropropylphosphonate; Enterobacter cloacae [Perumal 2006]
- 0.97 mM for (RS)-4-(N-benzyloxycarbonyl)amino-3-oxo-2-butylphosphate; Enterobacter cloacae [Perumal 2006]
- 1 mM for N-phenylacetylglycine (pH 7.0, 30°C, 1.0 M NaCl, 0.002 mM Zn2+); Bacillus cereus [Bounaga 2001]
- 1 mM for sodium benzyl (2-hydroxy-2-phenylethyl)phosphonate (pH 7.5, 25°C); Escherichia coli [Perumal 2008]
- 1 mM for sodium benzyl (2-oxo-2-phenylethyl)phosphonate (above, pH 7.5, 25°C); Escherichia coli [Perumal 2008]
- 1 mM for sodium benzyl [2-(biphenyl-4-yl)-2-hydroxyethyl]phosphonate (pH 7.5, 25°C); Escherichia coli [Perumal 2008]
- 1 mM for sodium benzyl [2-(biphenyl-4-yl)-2-oxoethyl]phosphonate (above, pH 7.5, 25°C); Escherichia coli [Perumal 2008]
- 1 mM for sodium benzyl [2-(biphenyl-4-yl)-2-oxoethyl]phosphonate (pH 7.5, 25°C); Escherichia coli [Perumal 2008]
- 1 mM for sodium benzyl {2-[3-(2-chlorophenyl)-5-methyl-1,2-oxazol-4-yl]-2-oxoethyl}phosphonate (above, pH 7.5, 25°C); Enterobacter cloacae [Perumal 2008]
- 1 mM for sodium benzyl {2-[3-(2-chlorophenyl)-5-methyl-1,2-oxazol-4-yl]-2-oxoethyl}phosphonate (pH 7.5, 25°C); Escherichia coli [Perumal 2008]
- 1 mM for sodium biphenyl-4-ylmethyl (2-oxo-2-phenylethyl)phosphonate (above, pH 7.5, 25°C); Escherichia coli [Perumal 2008]
- 1 mM for sodium phenyl (2-oxo-2-phenylethyl)phosphonate (above, pH 7.5, 25°C); Escherichia coli [Perumal 2008]
- 1 mM for sodium phenyl [2-oxo-2-(pentafluorophenyl)ethyl]phosphonate (above, pH 7.5, 25°C); Escherichia coli [Perumal 2008]
- 1.05 mM for sodium phenyl (2-oxo-2-phenylethyl)phosphonate (pH 7.5, 25°C); Escherichia coli [Perumal 2008]
- 1.08 mM for sodium benzyl (2-hydroxy-2-phenylethyl)phosphonate (pH 7.5, 25°C); Enterobacter cloacae [Perumal 2008]
- 1.13 mM for methyl 3-(N-benzyloxycarbonyl)amino-2-oxo-1-propylphosphate; Enterobacter cloacae [Perumal 2006]
- 1.23 mM for 4-(N-benzyloxycarbonyl)amino-3-oxobutylphosphonate; Enterobacter cloacae [Perumal 2006]
- 1.5 mM for sodium benzyl [2-oxo-2-(2-oxo-2,3-dihydro-1,3-benzoxazol-6-yl)ethyl]phosphonate (pH 7.5, 25°C); Escherichia coli [Perumal 2008]
- 1.59 mM for phenyl 3-(N-benzyloxycarbonyl)amino-2-oxopropylphosphonate; Enterobacter cloacae [Perumal 2006]
- 11 mM for N-(phenylacetyl)thioglycylglycolic acid (pH 7.5, 25°C); Enterobacter cloacae [Curley 2000]
- 2 mM for 3-(N-benzyloxycarbonyl)amino-2-oxopropylphosphate; Enterobacter cloacae [Perumal 2006]
- 2.1 mM for (R)-3-(N-benzyloxycarbonylamino)-2-oxo-butylphosphate; Enterobacter cloacae [Perumal 2006]
- 3.4 mM for clavulanic acid (wild-type enzyme); Burkholderia pseudomallei [Keith 2005]
- 3.5 mM for tazobactam; Pseudomonas aeruginosa [Samuelsen 2008b]
- 3.6 mM for aztreonam (inhibitor binding constant (Ki) using 10 microM nitrocefin as indicator substrate); Pseudomonas putida [Koh 2008]
- 3.9 mM for clavulanic acid (mutant enzyme K232N); Burkholderia pseudomallei [Keith 2005]
- 3600 mM for sodium benzyl 2-(1',3'-benzothiazol-2'-yl)-2-oxo-ethylphosphonate (pH 7.5, 25°C); Escherichia coli [Perumal 2008]
- 4.6 mM for clavulanic acid (mutant enzyme D170N); Burkholderia pseudomallei [Keith 2005]
- 5 mM for 3-(N-benzyloxycarbonyl)amino-2-oxopropylphenylphosphonate; Enterobacter cloacae [Perumal 2006]
- 5.5 mM for thiono derivative of N-(phenylacetyl)thioglycylglycolic acid (pH 7.5, 25°C); Enterobacter cloacae [Curley 2000]

IC50:
- 0.000004 mM for tazobactam (using cephalothin as a substrate, at 30°C); Alkalihalobacillus clausii [Girlich 2007]
- 0.000008 mM for AVE1330A (IC50: 8 nM); Escherichia coli [Bonnefoy 2004]
- 0.00002 mM for clavulanic acid; Klebsiella pneumoniae [Mendonca 2008]
- 0.00003 mM for clavulanic acid (inactivation in 30 min, IC50 0.00003 mM); Bacteroides uniformis [Hedberg 1992b]
- 0.00003 mM for penem 1 (pH 7.2, temperature not specified in the publication, recombinant enzyme); Escherichia coli [Che 2014]
- 0.00004 mM for tazobactam (IC50: 40 nM); Escherichia coli [Bonnefoy 2004]
- 0.00005 mM for tazobactam (inactivation after 1 h , IC50 0.00005 mM); Bacteroides uniformis [Hedberg 1992b]
- 0.00006 mM for penem 3 (pH 7.2, temperature not specified in the publication, recombinant enzyme); Escherichia coli [Che 2014]
- 0.000075 mM for Sulbactam (using cephalothin as a substrate, at 30°C); Alkalihalobacillus clausii [Girlich 2007]
- 0.00008 mM for AVE1330A (IC50: 80 nM); Enterobacter cloacae [Bonnefoy 2004]
- 0.000085 mM for clavulanic acid (using cephalothin as a substrate, at 30°C); Alkalihalobacillus clausii [Girlich 2007]
- 0.00013 mM for clavulanic acid (IC50: 130 nM); Escherichia coli [Bonnefoy 2004]
- 0.00015 mM for penem 1 (pH 7.2, temperature not specified in the publication, recombinant enzyme); Acinetobacter baumannii [Che 2014]
- 0.00016 mM for penem 3 (pH 7.2, temperature not specified in the publication, recombinant enzyme); Acinetobacter baumannii [Che 2014]
- 0.00016 mM for tazobactam (at 25°C in 100 mM sodium phosphate (pH 7.0)); Brachyspira pilosicoli [Meziane-Cherif 2008]
- 0.00018 mM for Sulbactam (IC50 0.00018 mM); Bacteroides uniformis [Hedberg 1992b]
- 0.00057 mM for 4,7-dichlorobenzothien-2-yl-sulfonylaminomethylboronic acid (pH not specified in the publication, temperature not specified in the publication); Klebsiella pneumoniae [Tan 2010]
- 0.00063 mM for EDTA (pH 7.0, 25°C); Bacillus anthracis [Schlesinger 2011]
- 0.0007 mM for dansyl-C4SH (at 30°C); Serratia marcescens [Kurosaki 2006]
- 0.000968 mM for biphenyl-2,3-dicarboxylic acid (pH and temperature not specified in the publication); Pseudomonas aeruginosa [Hiraiwa 2009]
- 0.001 mM for dansyl-C6SH (at 30°C); Serratia marcescens [Kurosaki 2006]
- 0.0011 mM for 2-(mercaptomethyl)-6-phenylhexanoic acid (IC50: 0.0011 mM); Pseudomonas aeruginosa [Jin 2004]
- 0.0011 mM for 4,7-dichloro benzothien-2-yl sulfonylaminomethyl boronic acid (pH not specified in the publication, temperature not specified in the publication); Pseudomonas aeruginosa [Tan 2010]
- 0.0012 mM for 2-(mercaptomethyl)-6-phenylhexanoic acid (IC50: 0.0012 mM); Serratia marcescens [Jin 2004]
- 0.0013 mM for 2-(mercaptomethyl)-5-phenylpentanoic acid (IC50: 0.0013 mM); Pseudomonas aeruginosa [Jin 2004]
- 0.00155 mM for 4'-hydroxybiphenyl-2,3-dicarboxylic acid (pH and temperature not specified in the publication); Pseudomonas aeruginosa [Hiraiwa 2009]
- 0.0016 mM for dansyl-C5SH (at 30°C); Serratia marcescens [Kurosaki 2006]
- 0.00175 mM for 3'-hydroxybiphenyl-2,3-dicarboxylic acid (pH and temperature not specified in the publication); Pseudomonas aeruginosa [Hiraiwa 2009]
- 0.002 mM for clavulanic acid (at 25°C in 100 mM sodium phosphate (pH 7.0)); Brachyspira pilosicoli [Meziane-Cherif 2008]
- 0.00225 mM for biphenyl-2,3,4'-tricarboxylic acid (pH and temperature not specified in the publication); Pseudomonas aeruginosa [Hiraiwa 2009]
- 0.0024 mM for N-[4-(7-chloro-quinolin-4-ylamino)-butyl]-3-mercapto-propionamide (IC50: 0.0024 mM); Pseudomonas aeruginosa [Jin 2004]
- 0.00244 mM for trisodium 2'-oxidobiphenyl-2,3-dicarboxylate (pH and temperature not specified in the publication); Pseudomonas aeruginosa [Hiraiwa 2009]
- 0.0025 mM for N-[4-(7-chloro-quinolin-4-ylamino)-butyl]-3-mercapto-propionamide (IC50: 0.0025 mM); Serratia marcescens [Jin 2004]
- 0.0025 mM for tazobactam (at 30°C); Fusobacterium nucleatum [Voha 2006]
- 0.0026 mM for 2-(mercaptomethyl)-4-phenylbutanoic acid (IC50: 0.0026 mM); Pseudomonas aeruginosa [Jin 2004]
- 0.0034 mM for N-[6-(7-cloro-quinolin-4-ylamino)-hexyl]-3-mercapto-propionamide (IC50: 0.0034 mM); Serratia marcescens [Jin 2004]
- 0.0035 mM for Cloxacillin (IC50: 0.0035 mM); Laribacter hongkongensis [Lau 2005]
- 0.0049 mM for N-[6-(7-cloro-quinolin-4-ylamino)-hexyl]-3-mercapto-propionamide (IC50: 0.0049 mM); Pseudomonas aeruginosa [Jin 2004]
- 0.005 mM for tazobactam (IC50: 5000 nM); Enterobacter cloacae [Bonnefoy 2004]
- 0.0052 mM for dansyl-C2SH (at 30°C); Serratia marcescens [Kurosaki 2006]
- 0.0056 mM for 4,7-dichloro benzothien-2-yl sulfonylaminomethyl boronic acid (pH not specified in the publication, temperature not specified in the publication); Acinetobacter baumannii [Tan 2010]
- 0.0063 mM for dansyl-C3SH (at 30°C); Serratia marcescens [Kurosaki 2006]
- 0.0063 mM for N-[2-(7-chloro-quinolin-4-ylamino)-ethyl]-3-mercapto-propionamide (IC50: 0.0063 mM); Pseudomonas aeruginosa [Jin 2004]
- 0.0065 mM for N-[3-(7-chloro-quinolin-4-ylamino)-propyl]-3-mercapto-propionamide (IC50: 0.0065 mM); Pseudomonas aeruginosa [Jin 2004]
- 0.0066 mM for N-[3-(7-chloro-quinolin-4-ylamino)-propyl]-3-mercapto-propionamide (IC50: 0.0066 mM); Serratia marcescens [Jin 2004]
- 0.0067 mM for N-[5-(7-chloro-quinolin-4-ylamino)-pentyl]-3-mercapto-propionamide (IC50: 0.0067 mM); Serratia marcescens [Jin 2004]
- 0.0074 mM for 2-(mercaptomethyl)-4-phenylbutanoic acid (IC50: 0.0074 mM); Serratia marcescens [Jin 2004]
- 0.0076 mM for N-[5-(7-chloro-quinolin-4-ylamino)-pentyl]-3-mercapto-propionamide (IC50: 0.0076 mM); Pseudomonas aeruginosa [Jin 2004]
- 0.0093 mM for EDTA (VIM-1); Pseudomonas aeruginosa [Juan 2008]
- 0.0093 mM for EDTA (imipenem as substrate); Pseudomonas aeruginosa [Juan 2008]
- 0.0097 mM for 2-(mercaptomethyl)-5-phenylpentanoic acid (IC50: 0.0097 mM); Serratia marcescens [Jin 2004]
- 0.012 mM for Sulbactam (IC50 above 2000 mM, at 25°C in 100 mM sodium phosphate (pH 7.0)); Brachyspira pilosicoli [Meziane-Cherif 2008]
- 0.013 mM for 3-(3-hydroxypropyl)benzene-1,2-dicarboxylic acid (pH and temperature not specified in the publication); Pseudomonas aeruginosa [Hiraiwa 2009]
- 0.013 mM for Sulbactam (IC50: 0.013 mM); Acinetobacter pittii [Beceiro 2004]
- 0.0139 mM for Sulbactam; Acinetobacter baylyi [Beceiro 2007]
- 0.0142 mM for N-[2-(7-chloro-quinolin-4-ylamino)-ethyl]-3-mercapto-propionamide (IC50: 0.0142 mM); Serratia marcescens [Jin 2004]
- 0.0143 mM for 2-benzyl-3-mercaptopropanoic acid (IC50: 0.0143 mM); Pseudomonas aeruginosa [Jin 2004]
- 0.016 mM for 4-butyl-3-methylbenzene-1,2-dicarboxylic acid (pH and temperature not specified in the publication); Pseudomonas aeruginosa [Hiraiwa 2009]
- 0.0164 mM for 2-benzyl-3-mercaptopropanoic acid (IC50: 0.0164 mM); Serratia marcescens [Jin 2004]
- 0.0179 mM for biphenyl-2,3,3'-tricarboxylic acid (pH and temperature not specified in the publication); Pseudomonas aeruginosa [Hiraiwa 2009]
- 0.0416 mM for dipicolinic acid (VIM-1); Pseudomonas aeruginosa [Juan 2008]
- 0.0416 mM for dipicolinic acid (imipenem as substrate); Pseudomonas aeruginosa [Juan 2008]
- 0.048 mM for dipicolinic acid (VIM-13); Pseudomonas aeruginosa [Juan 2008]
- 0.048 mM for dipicolinic acid (imipenem as substrate); Pseudomonas aeruginosa [Juan 2008]
- 0.05 mM for dipicolinic acid (IC50: 0.05 mM); Shewanella livingstonensis [Poirel 2005b]
- 0.05 mM for EDTA (IC50: 0.05 mM); Shewanella livingstonensis [Poirel 2005b]
- 0.057 mM for Sulbactam (IC50: 0.057 mM); Laribacter hongkongensis [Lau 2005]
- 0.0693 mM for 1,10-o-phenanthroline (VIM-13); Pseudomonas aeruginosa [Juan 2008]
- 0.073 mM for 1,10-o-phenanthroline (VIM-1); Pseudomonas aeruginosa [Juan 2008]
- 0.073 mM for 1,10-phenanthroline (imipenem as substrate); Pseudomonas aeruginosa [Juan 2008]
- 0.099 mM for tazobactam (pH 7.0, 30°C); Klebsiella pneumoniae [Khan 2014]
- 0.106 mM for Sulbactam (pH 7.0, 30°C); Klebsiella pneumoniae [Khan 2014]
- 0.137 mM for clavulanic acid (pH 7.0, 30°C); Klebsiella pneumoniae [Khan 2014]
- 0.138 mM for clavulanate (IC50: 0.138 mM); Laribacter hongkongensis [Lau 2005]
- 0.16 mM for 3-methylbenzene-1,2-dicarboxylic acid (pH and temperature not specified in the publication); Pseudomonas aeruginosa [Hiraiwa 2009]
- 0.2 mM for ZINC01807204 (pH 7.0, 30°C); Klebsiella pneumoniae [Khan 2014]
- 0.207 mM for biphenyl-2,2',3-tricarboxylic acid (pH and temperature not specified in the publication); Pseudomonas aeruginosa [Hiraiwa 2009]
- 0.243 mM for 4-butylbenzene-1,2-dicarboxylic acid (pH and temperature not specified in the publication); Pseudomonas aeruginosa [Hiraiwa 2009]
- 0.25 mM for clavulanic acid (IC50 above 0.25 mM); Acinetobacter baylyi [Beceiro 2007]
- 0.253 mM for EDTA (VIM-13); Pseudomonas aeruginosa [Juan 2008]
- 0.5 mM for clavulanic acid (at 30°C); Fusobacterium nucleatum [Voha 2006]
- 0.5 mM for dipicolinic acid (IC50: above 0.5 mM); Shewanella frigidimarina [Poirel 2005b]
- 0.693 mM for 1,10-phenanthroline (imipenem as substrate); Pseudomonas aeruginosa [Juan 2008]
- 1 mM for clavulanic acid (IC50: 1 mM); Enterobacter cloacae [Bonnefoy 2004]
- 1-3 mM for Sulbactam (IC50 1-3 mM); Clostridium butyricum, Fusobacterium nucleatum [Hedberg 1992b]
- 2.526 mM for EDTA (imipenem as substrate); Pseudomonas aeruginosa [Juan 2008]
- 2000 mM for NaCl (IC50 above 2000 mM, at 25°C in 100 mM sodium phosphate (pH 7.0)); Brachyspira pilosicoli [Meziane-Cherif 2008]
- 75 mM for EDTA (IC50: 75 mM); Shewanella frigidimarina [Poirel 2005b]

KM:
- Michaelis-Menten kinetics; Mycolicibacterium smegmatis [Bansal 2017]
- Michaelis-Menten steady-state kinetics studies; Klebsiella pneumoniae [Kumar 2018]
- combination of detailed post- and pre-steady state kinetics; Enterobacter cloacae [Kumar 2004]
- enzyme kinetics and thermodynamics; Serratia marcescens [Gangadharappa 2019]
- enzyme-ligand interaction kinetics and energies; Enterobacter cloacae [Curley 2000]
- for substrate cefepime, wild-type AmpC-B2 and AmpC-A, Km-value is above 1000 mM; Escherichia coli [Mammeri 2009]
- kinetics; Bacillus licheniformis, Enterobacter cloacae [Fonze 2002, Bell 2002]
- pre-steady-state and steady-state kinetics, overview; Pseudomonas aeruginosa [Aitha 2014]
- pre-steady-state, stopped-flow experiments with cefoxitin, solvent kinetic isotope effects and kinetic analysis with different substrates, kinetic mechanism, overview; Mycobacterium tuberculosis [Chow 2013]
- steady-state kinetics; Pseudomonas otitidis, Escherichia coli, Acinetobacter baumannii [Borgianni 2015, Che 2014]
- 0.0000005 mM for Cloxacillin (at 30°C in 50mM sodium phosphate buffer (pH 7.0)); Enterobacter cloacae [Michaux 2008]
- 0.0000006 mM for Oxacillin (30°C, pH 7.0, plasmid-encoded, pBC4e, beta-lactamase CMY-2); Escherichia coli [Bauvois 2005]
- 0.0000009 mM for cefotaxime (pH 7.0, 30°C); Aeromonas enteropelogenes [De Luca 2010]
- 0.0000011 mM for cefoxitin (30°C, pH 7.0, plasmid-encoded, pBC4e, beta-lactamase CMY-2); Escherichia coli [Bauvois 2005]
- 0.0000011 mM for cefuroxime (pH 7.0, 30°C); Aeromonas enteropelogenes [De Luca 2010]
- 0.0000012 mM for cefuroxime (30°C, pH 7.0, plasmid-encoded, pBC4e, beta-lactamase CMY-2); Escherichia coli [Bauvois 2005]
- 0.000003 mM for Oxacillin (30°C, pH 7.0); Morganella morganii subsp. morganii [Power 2006]
- 0.000004 mM for aztreonam (30°C, pH 7.0, plasmid-encoded, pBC2e, beta-lactamase MIR-1); Escherichia coli [Bauvois 2005]
- 0.000005 mM for cefuroxime (30°C, pH 7.0, plasmid-encoded, pBC3e, beta-lactamase CMY-1); Escherichia coli [Bauvois 2005]
- 0.00001 mM for ampicillin (at 30°C in 50 mM sodium phosphate buffer (pH 7.0)); Serratia marcescens [Michaux 2008]
- 0.00001 mM for aztreonam (30°C, pH 7.0, plasmid-encoded, pBC3e, beta-lactamase CMY-1); Escherichia coli [Bauvois 2005]
- 0.00001 mM for cefoxitin (Km less than 0.00001 mM at 30°C in 100 mM sodium phosphate (pH 7)); Alkalihalobacillus clausii [Girlich 2007]
- 0.000015 mM for cefotaxime (30°C, pH 7.0, plasmid-encoded, pBC3e, beta-lactamase CMY-1); Escherichia coli [Bauvois 2005]
- 0.000018 mM for cefoxitin (30°C, pH 7.0); Morganella morganii subsp. morganii [Power 2006]
- 0.000019 mM for cefuroxime (30°C, pH 7.0, plasmid-encoded, pBC1e, beta-lactamase ACT-1); Escherichia coli [Bauvois 2005]
- 0.00002 mM for cefotaxime (30°C, pH 7.0); Morganella morganii subsp. morganii [Power 2006]
- 0.00002 mM for cefotaxime (in 20 mM phosphate buffer, (pH 7.0) at 30°C); Morganella morganii subsp. morganii [Power 2006]
- 0.00002 mM for Oxacillin (30°C, pH 7.0, plasmid-encoded, pBC3e, beta-lactamase CMY-1); Escherichia coli [Bauvois 2005]
- 0.000025 mM for cefoxitin (pH 7.0, 30°C); Aeromonas enteropelogenes [De Luca 2010]
- 0.00003 mM for meropenem (30°C, pH not specified in the publication); Acinetobacter bereziniae [Bonnin 2012]
- 0.00005 mM for Imipenem (30°C, pH 7.0, plasmid-encoded, pBC3e, beta-lactamase CMY-1); Escherichia coli [Bauvois 2005]
- 0.000055 mM for cefoxitin (30°C, pH 7.0, plasmid-encoded, pBC3e, beta-lactamase CMY-1); Escherichia coli [Bauvois 2005]
- 0.00006 mM for ampicillin (in 20 mM phosphate buffer, (pH 7.0) at 30°C); Morganella morganii subsp. morganii [Power 2006]
- 0.00007 mM for cefotaxime (30°C, pH 7.0, plasmid-encoded, pBC1e, beta-lactamase ACT-1); Escherichia coli [Bauvois 2005]
- 0.00008 mM for ampicillin (30°C, pH 7.0); Morganella morganii subsp. morganii [Power 2006]
- 0.00008 mM for ampicillin (in 20 mM phosphate buffer, (pH 7.0) at 30°C); Morganella morganii subsp. morganii [Power 2006]
- 0.00009 mM for cefotaxime (in 20 mM phosphate buffer, (pH 7.0) at 30°C); Morganella morganii subsp. morganii [Power 2006]
- 0.00009 mM for Oxacillin (30°C, pH 7.0, plasmid-encoded, pBC1e, beta-lactamase ACT-1); Escherichia coli [Bauvois 2005]
- 0.0001 mM for cephalotin (pH 7.5, 30°C); Pseudomonas aeruginosa [Borgianni 2011]
- 0.0001 mM for Oxacillin (30°C, pH 7.0, plasmid-encoded, pBC2e, beta-lactamase MIR-1); Escherichia coli [Bauvois 2005]
- 0.00011 mM for meropenem (in 50 mM phosphate buffer (pH 7.0), at 30°C); Escherichia coli [Ishii 2007]
- 0.000118 mM for Oxacillin (at 30°C in 50mM sodium phosphate buffer (pH 7.0)); Pseudomonas fluorescens [Michaux 2008]
- 0.00012 mM for ceftazidime (pH 7.0, 30°C); Aeromonas enteropelogenes [De Luca 2010]
- 0.00013 mM for ampicillin (30°C, pH 7.0); Morganella morganii subsp. morganii [Power 2006]
- 0.00013 mM for ampicillin (in 20 mM phosphate buffer, (pH 7.0) at 30°C); Morganella morganii subsp. morganii [Power 2006]
- 0.00015 mM for Imipenem (30°C, pH 7.0, plasmid-encoded, pBC2e, beta-lactamase MIR-1); Escherichia coli [Bauvois 2005]
- 0.00016 mM for ampicillin (30°C, pH 7.0, plasmid-encoded, pBC2e, beta-lactamase MIR-1); Escherichia coli [Bauvois 2005]
- 0.00016 mM for ampicillin (30°C, pH 7.0, plasmid-encoded, pBC4e, beta-lactamase CMY-2); Escherichia coli [Bauvois 2005]
- 0.00016 mM for Cloxacillin (at 30°C in 50mM sodium phosphate buffer (pH 7.0)); Pseudomonas fluorescens [Michaux 2008]
- 0.00017 mM for piperacillin (30°C, pH 7.0); Morganella morganii subsp. morganii [Power 2006]
- 0.0002 mM for doripenem (pH 6.5, 22°C, recombinant enzyme); Mycobacterium tuberculosis [Hazra 2014]
- 0.0002 mM for ertapenem (pH 6.5, 22°C, recombinant enzyme); Mycobacterium tuberculosis [Hazra 2014]
- 0.0002 mM for piperacillin (pH 7.0, 30°C); Aeromonas enteropelogenes [De Luca 2010]
- 0.00023 mM for Methicillin (strain 6346/C); Bacillus licheniformis [Thatcher 1975a]
- 0.00025 mM for benzylpenicillin (30°C, pH 7.0); Morganella morganii subsp. morganii [Power 2006]
- 0.00037 mM for Imipenem (30°C, pH 7.0, plasmid-encoded, pBC1e, beta-lactamase ACT-1); Escherichia coli [Bauvois 2005]
- 0.0004 mM for benzylpenicillin (30°C, pH 7.0, plasmid-encoded, pBC2e, beta-lactamase MIR-1); Escherichia coli [Bauvois 2005]
- 0.0004 mM for benzylpenicillin (30°C, pH 7.0, plasmid-encoded, pBC4e, beta-lactamase CMY-2); Escherichia coli [Bauvois 2005]
- 0.00047 mM for Sulbactam (in 50 mM phosphate buffer (pH 7.0), at 30°C); Escherichia coli [Ishii 2007]
- 0.0005 mM for benzylpenicillin (at 30°C in 50mM sodium phosphate buffer (pH 7.0)); Enterobacter cloacae [Michaux 2008]
- 0.0005 mM for cefotaxime (30°C, pH 7.0); Morganella morganii subsp. morganii [Power 2006]
- 0.0005 mM for cefotaxime (in 20 mM phosphate buffer, (pH 7.0) at 30°C); Morganella morganii subsp. morganii [Power 2006]
- 0.0005 mM for cefoxitin (30°C, pH 7.0, plasmid-encoded, pBC1e, beta-lactamase ACT-1); Escherichia coli [Bauvois 2005]
- 0.0006 mM for benzylpenicillin (100 microM nitrocefin as the reporter substrate, TEM-149 wild-type, pH 7.0, 25°C); Klebsiella aerogenes [Perilli 2008]
- 0.0006 mM for cefuroxime (30°C, pH 7.0, plasmid-encoded, pBC2e, beta-lactamase MIR-1); Escherichia coli [Bauvois 2005]
- 0.0007 mM for benzylpenicillin (100 microM nitrocefin as the reporter substrate, TEM-149 mutant T182M, pH 7.0, 25°C); Klebsiella aerogenes [Perilli 2008]
- 0.00072 mM for ampicillin (pH 7.0, 30°C); Aeromonas enteropelogenes [De Luca 2010]
- 0.00075 mM for cefoxitin (30°C, pH 7.0, plasmid-encoded, pBC2e, beta-lactamase MIR-1); Escherichia coli [Bauvois 2005]
- 0.0008 mM for cefdinir (in 50 mM phosphate buffer (pH 7.0), at 30°C); Escherichia coli [Ishii 2007]
- 0.0008 mM for cefepime (pH 7.5, 30°C); Pseudomonas aeruginosa [Borgianni 2011]
- 0.0008 mM for ertapenem (pH 7.5, 37°C); Pseudomonas aeruginosa [Santella 2011]
- 0.0008 mM for tebipenem (pH 6.5, 22°C, recombinant enzyme); Mycobacterium tuberculosis [Hazra 2014]
- 0.00084 mM for meropenem (pH 7.5, 30°C); Pseudomonas aeruginosa [Borgianni 2011]
- 0.0009 mM for ceftazidime (30°C, pH 7.0); Morganella morganii subsp. morganii [Power 2006]
- 0.0009 mM for cephalothin (enzyme 1, BRO-1); Moraxella catarrhalis [Eliasson 1992]
- 0.00093 mM for Methicillin (strain 749/C); Bacillus licheniformis [Thatcher 1975a]
- 0.001 mM for ampicillin (pH 7.0, 30°C); Klebsiella pneumoniae [Lee 2011]
- 0.001 mM for benzylpenicillin; Pseudomonas aeruginosa [Furth 1975]
- 0.001 mM for benzylpenicillin (30°C, pH 7.0, plasmid-encoded, pBC3e, beta-lactamase CMY-1); Escherichia coli [Bauvois 2005]

References:
[Thatcher 1975a] Thatcher, D.R. beta-Lactamase (Bacillus licheniformis) (1975), Methods Enzymol., 43, 652-664.
[Furth 1975] Furth, A.J. Purification and properties of a constitutive beta-lactamase from Pseudomonas aeruginosa strain Dalgleish (1975), Biochim. Biophys. Acta, 377, 431-443.
[Hedberg 1992b] Hedberg, M.; Lindqvist, L.; Tuner, K.; Nord, C.E. Effect of clavulanic acid, sulbactam and tazobactam on three different beta-lactamases from Bacteroides uniformes, Clostridium butyricum and Fusobacterium nucleatum (1992), J. Antimicrob. Chemother., 30, 17-25.
[Eliasson 1992] Eliasson, I.; Kamme, C.; Vang, M.; Waley, S.G. Characterization of cell-bound papain-soluble beta-lactamases in BRO-1 and BRO-2 producing strains of Moraxella (Branhamella) catarrhalis and Moraxella nonliquefaciens (1992), Eur. J. Clin. Microbiol. Infect. Dis., 11, 313-321.
[Fonze 2002] Fonze, E.; Vanhove, M.; Dive, G.; Sauvage, E.; Frere, J.M.; Charlier, P. Crystal structures of the Bacillus licheniformis BS3 class A beta-lactamase and of the acyl-enzyme adduct formed with cefoxitin (2002), Biochemistry, 41, 1877-1885.
[Bell 2002] Bell, J.H.; Pratt, R.F. Mechanism of inhibition of the beta-lactamase of Enterobacter cloacae P99 by 1:1 complexes of vanadate with hydroxamic acids (2002), Biochemistry, 41, 4329-4338.
[Kumar 2004] Kumar, S.; Adediran, S.A.; Nukaga, M.; Pratt, R.F. Kinetics of turnover of cefotaxime by the Enterobacter cloacae P99 and GCl beta-lactamases: two free enzyme forms of the P99 beta-lactamase detected by a combination of pre- and post-steady state kinetics (2004), Biochemistry, 43, 2664-2672.
[Curley 2000] Curley, K.; Pratt, R.F. The oxyanion hole in serine beta-lactamase catalysis: interactions of thiono substrates with the active site (2000), Bioorg. Chem., 28, 338-356.
[Bounaga 2001] Bounaga, S.; Galleni, M.; Laws, A.P.; Page, M.I. Cysteinyl peptide inhibitors of Bacillus cereus zinc beta-lactamase (2001), Bioorg. Med. Chem., 9, 503-510.
[Huang 2003] Huang, W.; Beharry, Z.; Zhang, Z.; Palzkill, T. A broad-spectrum peptide inhibitor of beta-lactamase identified using phage display and peptide arrays (2003), Protein Eng., 16, 853-860.
[Beceiro 2004] Beceiro, A.; Dominguez, L.; Ribera, A.; Vila, J.; Molina, F.; Villanueva, R.; Eiros, J.M.; Bou, G. Molecular characterization of the gene encoding a new AmpC beta-lactamase in a clinical strain of acinetobacter genomic species 3 (2004), Antimicrob. Agents Chemother., 48, 1374-1378.
[Keith 2005] Keith, K.E.; Oyston, P.C.; Crossett, B.; Fairweather, N.F.; Titball, R.W.; Walsh, T.R.; Brown, K.A. Functional characterization of OXA-57, a class D beta-lactamase from Burkholderia pseudomallei (2005), Antimicrob. Agents Chemother., 49, 1639-1641.
[Lau 2005] Lau, S.K.; Ho, P.L.; Li, M.W.; Tsoi, H.W.; Yung, R.W.; Woo, P.C.; Yuen, K.Y. Cloning and characterization of a chromosomal class C beta-lactamase and its regulatory gene in Laribacter hongkongensis (2005), Antimicrob. Agents Chemother., 49, 1957-1964.
[Bauvois 2005] Bauvois, C.; Ibuka, A.S.; Celso, A.; Alba, J.; Ishii, Y.; Frere, J.M.; Galleni, M. Kinetic properties of four plasmid-mediated AmpC beta-lactamases (2005), Antimicrob. Agents Chemother., 49, 4240-4246.
[Voha 2006] Voha, C.; Docquier, J.D.; Rossolini, G.M.; Fosse, T. Genetic and biochemical characterization of FUS-1 (OXA-85), a narrow-spectrum class D beta-lactamase from Fusobacterium nucleatum subsp. polymorphum (2006), Antimicrob. Agents Chemother., 50, 2673-2679.
[Power 2006] Power, P.; Galleni, M.; Ayala, J.A.; Gutkind, G. Biochemical and molecular characterization of three new variants of AmpC beta-lactamases from Morganella morganii (2006), Antimicrob. Agents Chemother., 50, 962-967.
[Jin 2004] Jin, W.; Arakawa, Y.; Yasuzawa, H.; Taki, T.; Hashiguchi, R.; Mitsutani, K.; Shoga, A.; Yamaguchi, Y.; Kurosaki, H.; Shibata, N.; Ohta, M.; Goto, M. Comparative study of the inhibition of metallo-beta-lactamases (IMP-1 and VIM-2) by thiol compounds that contain a hydrophobic group (2004), Biol. Pharm. Bull., 27, 851-856.
[Bonnefoy 2004] Bonnefoy, A.; Dupuis-Hamelin, C.; Steier, V.; Delachaume, C.; Seys, C.; Stachyra, T.; Fairley, M.; Guitton, M.; Lampilas, M. In vitro activity of AVE1330A, an innovative broad-spectrum non-beta-lactam beta-lactamase inhibitor (2004), J. Antimicrob. Chemother., 54, 410-417.
[Poirel 2005b] Poirel, L.; Heritier, C.; Nordmann, P. Genetic and biochemical characterization of the chromosome-encoded class B beta-lactamases from Shewanella livingstonensis (SLB-1) and Shewanella frigidimarina (SFB-1) (2005), J. Antimicrob. Chemother., 55, 680-685.
[Perumal 2006] Perumal, S.K.; Pratt, R.F. Synthesis and evaluation of ketophosph(on)ates as beta-lactamase inhibitors (2006), J. Org. Chem., 71, 4778-4785.
[Perilli 2006] Perilli, M.; Caporale, B.; Celenza, G.; Pellegrini, C.; Docquier, J.D.; Mezzatesta, M.; Rossolini, G.M.; Stefani, S.; Amicosante, G. Identification and characterization of a new metallo-beta-lactamase, IND-5, from a clinical isolate of Chryseobacterium indologenes (2006), Antimicrob. Agents Chemother., 51, 2988-2990.
[Girlich 2007] Girlich, D. ; Leclercq, R. ; Naas, T.; Nordmanni, P. Molecular and biochemical characterization of the chromosome-encoded class A beta-lactamase BCL-1 from Bacillus clausii (2007), Antimicrob. Agents Chemother., 51, 4009-4014.
[Meziane-Cherif 2008] Meziane-Cherif, D.; Lambert, T.; Dupechez, M.; Courvalin, P.; Galimand, M. Genetic and biochemical characterization of OXA-63, a new class D beta lactamase from Brachyspira pilosicoli BM4442 (2008), Antimicrob. Agents Chemother., 52, 1264-1268.
[Kurosaki 2006] Kurosaki, H.; Yamaquchi, Y.; Yasuzawa, H.; Jin, W.; Yamagata, Y.; Arakawa, Y. Probing, inhibition, and crystallographic characterization of metallo-beta -lactamase (IMP-1) with fluorescent agents containing dansyl and thiol groups (2006), ChemMedChem, 1, 969-972.
[Michaux 2008] Michaux, C.; Massant, J.; Kerff, F.; Frere, J.M.; Docquier, J.D.; Vandenberghe, I.; Samyn, B.; Pierrard, A.; Feller, G.; Charlier, P.; Van Beeumen, J.; Wouters, J. Crystal structure of a cold-adapted class C beta-lactamase (2008), FEBS J., 275, 1687-1697.
[Ishii 2007] Ishii, Y.; Galleni, M.; Ma, L.; Frere, J.-M.; Yamaguchi, K. Biochemical characterisation of the CTX-M-14 beta-lactamase (2007), Int. J. Antimicrob. Agents, 29, 159-164.
[Beceiro 2007] Beceiro, A.; Perez-Llarena, F.-J.; Perez, A.; Tomas, M.; Fernandez, A.; Mallo, S.; Villanueva, R.; Bou, G. Molecular characterization of the gene encoding a new AmpC beta-lactamase in Acinetobacter baylyi (2007), J. Antimicrob. Chemother., 59, 996-1000.
[Juan 2008] Juan, C.; Beceiro, A.; Gutiérrez, O.; Albertí, S.; Garau, M.; Pérez, J.L.; Bou, G.; Oliver, A. Characterization of the new metallo-beta-lactamase VIM-13 and its integron-borne gene from a Pseudomonas aeruginosa clinical isolate in Spain (2008), Antimicrob. Agents Chemother., 52, 3589-3596.
[Koh 2008] Koh, T.H.; Yamaguchi, K.; Ishii, Y. Characterisation of the metallo-beta-lactamase VIM-6 and its genetic support (2008), Int. J. Antimicrob. Agents, 32, 446-449.
[Mendonca 2008] Mendonca, N.; Manageiro, V.; Bonnet, R.; Canica, M. Biochemical characterization of SHV-55, an extended-spectrum class a beta -lactamase from Klebsiella pneumoniae (2008), Antimicrob. Agents Chemother., 52, 1897-1898.
[Samuelsen 2008b] Samuelsen, O.; Castanheira, M.; Walsh, T.R.; Spencer, J. Kinetic characterization of VIM-7, a divergent member of the VIM metallo-beta -lactamase family (2008), Antimicrob. Agents Chemother., 52, 2905-2908.
[Perilli 2008] Perilli, M.; Celenza, G.; De Santis, F.; Pellegrini, C.; Forcella, C.; Rossolini, G.M.; Stefani, S.; Amicosante, G. E240V substitution increases catalytic efficiency toward ceftazidime in a new natural TEM-type extended-spectrum beta -lactamase, TEM-149, from Enterobacter aerogenes and Serratia marcescens clinical isolates (2008), Antimicrob. Agents Chemother., 52, 915-919.
[Mammeri 2009] Mammeri, H.; Galleni, M.; Nordmann, P. Role of the Ser-287-Asn replacement in the hydrolysis spectrum extension of AmpC beta -lactamases in Escherichia coli (2009), Antimicrob. Agents Chemother., 53, 323-326.
[Nagano 2009] Nagano, Y.; Nagano, N.; Wachino, J.; Ishikawa, K.; Arakawa, Y. Novel chimeric beta -lactamase CTX-M-64, a hybrid of CTX-M-15-like and CTX-M-14 beta -lactamases, found in a Shigella sonnei strain resistant to various oxyimino-cephalosporins, including ceftazidime (2009), Antimicrob. Agents Chemother., 53, 69-74.
[Perumal 2008] Perumal, S.K.; Adediran, S.A.; Pratt, R.F. beta -Ketophosphonates as beta -lactamase inhibitors: Intramolecular cooperativity between the hydrophobic subsites of a class D beta -lactamase (2008), Bioorg. Med. Chem., 16, 6987-6994.
[Drawz 2010] Drawz, S.M.; Bethel, C.R.; Doppalapudi, V.R.; Sheri, A.; Pagadala, S.R.; Hujer, A.M.; Skalweit, M.J.; Anderson, V.E.; Chen, S.G.; Buynak, J.D.; Bonomo, R.A. Penicillin sulfone inhibitors of class D beta-lactamases (2010), Antimicrob. Agents Chemother., 54, 1414-1424.
[De Luca 2010] De Luca, F.; Giraud-Morin, C.; Rossolini, G.M.; Docquier, J.D.; Fosse, T. Genetic and biochemical characterization of TRU-1, the endogenous class C beta-lactamase from Aeromonas enteropelogenes (2010), Antimicrob. Agents Chemother., 54, 1547-1554.
[Papp-Wallace 2010] Papp-Wallace, K.M.; Taracila, M.; Hornick, J.M.; Hujer, A.M.; Hujer, K.M.; Distler, A.M.; Endimiani, A.; Bonomo, R.A. Substrate selectivity and a novel role in inhibitor discrimination by residue 237 in the KPC-2 beta-lactamase (2010), Antimicrob. Agents Chemother., 54, 2867-2877.
[Hiraiwa 2009] Hiraiwa, Y.; Morinaka, A.; Fukushima, T.; Kudo, T. Metallo-beta-lactamase inhibitory activity of phthalic acid derivatives (2009), Bioorg. Med. Chem. Lett., 19, 5162-5165.
[Borgianni 2011] Borgianni, L.; Prandi, S.; Salden, L.; Santella, G.; Hanson, N.D.; Rossolini, G.M.; Docquier, J.D. Genetic context and biochemical characterization of the IMP-18 metallo-beta-lactamase identified in a Pseudomonas aeruginosa isolate from the United States (2011), Antimicrob. Agents Chemother., 55, 140-145.
[Santella 2011] Santella, G.; Docquier, J.D.; Gutkind, G.; Rossolini, G.M.; Radice, M. Purification and biochemical characterization of IMP-13 metallo-beta-lactamase (2011), Antimicrob. Agents Chemother., 55, 399-401.
[Lee 2011] Lee, K.; Yum, J.H.; Yong, D.; Jeong, S.H.; Rossolini, G.M.; Docquier, J.D.; Chong, Y. Biochemical characterization of the TEM-107 extended-spectrum beta-lactamase in a Klebsiella pneumoniae isolate from South Korea (2011), Antimicrob. Agents Chemother., 55, 5930-5932.
[Bonnin 2012] Bonnin, R.A.; Ocampo-Sosa, A.A.; Poirel, L.; Guet-Revillet, H.; Nordmann, P. Biochemical and genetic characterization of carbapenem-hydrolyzing beta-lactamase OXA-229 from Acinetobacter bereziniae (2012), Antimicrob. Agents Chemother., 56, 3923-3927.
[Tan 2010] Tan, Q.; Ogawa, A.M.; Painter, R.E.; Park, Y.W.; Young, K.; DiNinno, F.P. 4,7-Dichloro benzothien-2-yl sulfonylaminomethyl boronic acid: first boronic acid-derived beta-lactamase inhibitor with class A, C, and D activity (2010), Bioorg. Med. Chem. Lett., 20, 2622-2624.
[Schlesinger 2011] Schlesinger, S.R.; Kim, S.G.; Lee, J.S.; Kim, S.K. Purification development and characterization of the zinc-dependent metallo-beta-lactamase from Bacillus anthracis (2011), Biotechnol. Lett., 33, 1417-1422.
[Borgianni 2015] Borgianni, L.; De Luca, F.; Thaller, M.C.; Chong, Y.; Rossolini, G.M.; Docquier, J.D. Biochemical characterization of the POM-1 metallo-beta-lactamase from Pseudomonas otitidis (2015), Antimicrob. Agents Chemother., 59, 1755-1758.
[Chow 2013] Chow, C.; Xu, H.; Blanchard, J.S. Kinetic characterization of hydrolysis of nitrocefin, cefoxitin, and meropenem by beta-lactamase from Mycobacterium tuberculosis (2013), Biochemistry, 52, 4097-4104.
[Hazra 2014] Hazra, S.; Xu, H.; Blanchard, J.S. Tebipenem, a new carbapenem antibiotic, is a slow substrate that inhibits the beta-lactamase from Mycobacterium tuberculosis (2014), Biochemistry, 53, 3671-3678.
[Aitha 2014] Aitha, M.; Marts, A.R.; Bergstrom, A.; Moeller, A.J.; Moritz, L.; Turner, L.; Nix, J.C.; Bonomo, R.A.; Page, R.C.; Tierney, D.L.; Crowder, M.W. Biochemical, mechanistic, and spectroscopic characterization of metallo-beta-lactamase VIM-2 (2014), Biochemistry, 53, 7321-7331.
[Che 2014] Che, T.; Bethel, C.R.; Pusztai-Carey, M.; Bonomo, R.A.; Carey, P.R. The different inhibition mechanisms of OXA-1 and OXA-24 beta-lactamases are determined by the stability of active site carboxylated lysine (2014), J. Biol. Chem., 289, 6152-6164.
[Khan 2014] Khan, A.; Faheem, M.; Danishuddin, M.; Khan, A.U. Evaluation of inhibitory action of novel non beta-lactam inhibitor against Klebsiella pneumoniae carbapenemase (KPC-2) (2014), PLoS ONE, 9, e108246.
[Kumar 2018] Kumar, G.; Biswal, S.; Nathan, S.; Ghosh, A.S. Glutamate residues at positions 162 and 164 influence the beta-lactamase activity of SHV-14 obtained from Klebsiella pneumoniae (2018), FEMS Microbiol. Lett., 365, fnx259 .
[Gangadharappa 2019] Gangadharappa, B.S.; Sharath, R.; Revanasiddappa, P.D.; Chandramohan, V.; Balasubramaniam, M.; Vardhineni, T.P. Structural insights of metallo-beta-lactamase revealed an effective way of inhibition of enzyme by natural inhibitors (2019), J. Biomol. Struct. Dyn., 38, 3757-3771 .
[Bansal 2017] Bansal, A.; Kar, D.; Pandey, S.D.; Matcha, A.; Kumar, N.G.; Nathan, S.; Ghosh, A.S. A tyrosine residue along with a glutamic acid of the omega-like loop governs the beta-lactamase activity of MSMEG_4455 in Mycobacterium smegmatis (2017), Protein J., 36, 220-227 .